Drug: Dexlansoprazole (INN/USAN)
KEGG drug D08903
Also called: Dexilant (TN)

Properties:
- Formula: C16H14F3N3O2S
- Exact mass: 369.0759
- Mol weight: 369.36

Efficacy:
- Anti-ulcerative, Proton pump inhibitor

Diseases:
- Gastroesophageal reflux disease

Targets:
- ATP4

Pathways of the targets:
- Collecting duct acid secretion (hsa04966)
- Gastric acid secretion (hsa04971)

Metabolism:
- Enzyme: CYP2C19, CYP3A4

Interactions:
- CYP inhibition: CYP2C19

Class:
- Gastrointestinal agent
- DG01975  Agents for peptic ulcer
- DG01646  Proton pump inhibitor (PPI)
- Metabolizing enzyme substrate
- DG01639  CYP2C19 substrate
- DG01633  CYP3A/CYP3A4 substrate
- DG02913  CYP3A4 substrate
- Metabolizing enzyme inhibitor
- DG01933  CYP2C19 inhibitor

Products:
- DEXLANSOPRAZOLE (A-S Medication Solutions), DEXLANSOPRAZOLE (A-S Medication Solutions), DEXLANSOPRAZOLE (A-S Medication Solutions), DEXLANSOPRAZOLE (Alembic Pharmaceuticals Limited), DEXLANSOPRAZOLE (Alembic Pharmaceuticals), DEXLANSOPRAZOLE (Bryant Ranch Prepack), DEXLANSOPRAZOLE (Bryant Ranch Prepack), DEXLANSOPRAZOLE (Bryant Ranch Prepack), DEXLANSOPRAZOLE (Bryant Ranch Prepack), DEXLANSOPRAZOLE (Golden State Medical Supply), DEXLANSOPRAZOLE (Par Health USA), DEXLANSOPRAZOLE (Upsher-Smith Laboratories)

Classification:
- Anatomical Therapeutic Chemical (ATC) classification > A ALIMENTARY TRACT AND METABOLISM > A02 DRUGS FOR ACID RELATED DISORDERS > A02B DRUGS FOR PEPTIC ULCER AND GASTRO-OESOPHAGEAL REFLUX DISEASE (GORD) > A02BC Proton pump inhibitors > A02BC06 Dexlansoprazole
- USP drug classification > Gastrointestinal Agents > Proton Pump Inhibitors > Dexlansoprazole
- Drug groups > Gastrointestinal agent > DG01975  Agents for peptic ulcer > DG01646  Proton pump inhibitor (PPI) > DG03298  Dexlansoprazole
- Drug groups > Metabolizing enzyme substrate > DG01639  CYP2C19 substrate > DG03298  Dexlansoprazole
- Drug groups > Metabolizing enzyme substrate > DG01633  CYP3A/CYP3A4 substrate > DG02913  CYP3A4 substrate > DG03298  Dexlansoprazole
- Drug groups > Metabolizing enzyme inhibitor > DG01933  CYP2C19 inhibitor > DG03298  Dexlansoprazole
- Target-based classification of drugs > Enzymes > Hydrolases (EC3) > ATPase > ATP4
- Drug metabolizing enzymes and transporters [br08309.html] > Drug metabolizing enzymes
- Pharmacogenomic biomarkers [br08341.html] > Polymorphisms and mutations affecting drug response

Comment:
- Benzimidazole derivative
- ATC code: A02BC06
- Chemical structure group: DG03298
- Product (DG03298): D08903<US> D12816<US>

Cross-references:
- CAS: 138530-94-6
- PubChem: 96025586
- LigandBox: D08903
